Quinbolone (USAN/INN)
KEGG drug D05674

Properties:
- Formula: C24H32O2
- Exact mass: 352.2402
- Mol weight: 352.51

Efficacy:
- Anabolic, Androgen receptor agonist

Targets:
- NR3C4 (AR)

Interactions:
- Drug interaction

Class:
- Hormonal agent
- DG01590  Androgen receptor agonist
- DG01605  Anabolic steroid

Classification:
- Anatomical Therapeutic Chemical (ATC) classification > A ALIMENTARY TRACT AND METABOLISM > A14 ANABOLIC AGENTS FOR SYSTEMIC USE > A14A ANABOLIC STEROIDS > A14AA Androstan derivatives > A14AA06 Quinbolone
- Drug groups > Hormonal agent > DG01590  Androgen receptor agonist > DG01605  Anabolic steroid
- Target-based classification of drugs > Nuclear receptors > Estrogen like receptors > 3-Ketosteroid receptor > NR3C4 (AR)

Comment:
- Androstan derivative
- ATC code: A14AA06

Cross-references:
- CAS: 2487-63-0
- PubChem: 47207335
- LigandBox: D05674
- J-GLOBAL: J7.590F
